Pathway figure: Diversion of glucose-derived citrate to fatty acid biosynthesis in Fe-S–deficient and iron-deficient cells
Paper: Acute loss of iron–sulfur clusters results in metabolic reprogramming and generation of lipid droplets in mammalian cells. Daniel R. Crooks, et al. J Biol Chem. 2018 May 25;293(21):8297-8311. PMC5971457, F7
Automatic matches of the figure's words to Homo sapiens gene names (unchecked): ACO1, FES, WDTC1

Caption: Diversion of glucose-derived citrate to fatty acid biosynthesis in Fe-S–deficient and iron-deficient cells. A, in iron-replete cells with functional Fe-S cluster assembly machinery, mitochondrial and cytosolic aconitases facilitate the flow of glucose-derived carbon through the TCA cycle and respiratory chain, allowing for production of ATP via the respiratory chain. B, when Fe-S clusters are unavailable due to iron deficiency and/or disruption of the Fe-S cluster assembly machinery, iron-dependent enzymes are inactivated, fatty acid oxidation cannot occur, and citrate cannot be converted to isocitrate via mitochondrial and cytosolic aconitases. Apo-c-aconitase/IRP1 activates cellular iron starvation responses via increased IRE mRNA-binding activity. However, biochemical pathways that do not require iron cofactors, such as glycolysis, the pentose phosphate pathway, and fatty acid biosynthesis, remain active. The result is accumulation of lipids in the form of cytoplasmic lipid droplets.
